Function of low mitochondrial pyruvate carrier (MPC) expression in epithelial‐mesenchymal transition (EMT) and radioresistance
Mitochondrial pyruvate carrier 1 expression controls cancer epithelial‐mesenchymal transition and radioresistance. Yuji Takaoka, et al. Cancer Sci. 2019 Apr;110(4):1331-1339. PMC6447954, F6

Function of low mitochondrial pyruvate carrier (MPC) expression in epithelial‐mesenchymal transition (EMT) and radioresistance. GLS, glutaminase; GSH, glutathione; PEP, pentose phosphate pathway; ROS, reactive oxygen species; TCA, tricarboxylic acid
